Reaction: 5-Formyltetrahydrofolate + SHMT <-> Enzyme-ligand complex (SABIO-RK)

Arabidopsis thaliana: glycine hydroxymethyltransferase (EC 2.1.2.1), SHM4 (O23254). Source: Structural basis of methotrexate and pemetrexed action on serine hydroxymethyltransferases revealed using plant models (PMID 31873125).
  - 5-Formyltetrahydrofolate + SHMT => Enzyme-ligand complex; tissue leaf; concentration(SHMT) 5e-06 M, Kd(5-Formyltetrahydrofolate) 0.0001293 ± 2.714e-06 M, concentration(5-Formyltetrahydrofolate) 0 to 0.00025 M
Arabidopsis thaliana: glycine hydroxymethyltransferase (EC 2.1.2.1), SHM2 (Q94C74). Source: Structural basis of methotrexate and pemetrexed action on serine hydroxymethyltransferases revealed using plant models (PMID 31873125).
  - SHMT + 5-Formyltetrahydrofolate => Enzyme-ligand complex; tissue leaf; concentration(SHMT) 5e-06 M, concentration(5-Formyltetrahydrofolate) 0 to 0.00025 M, Kd(5-Formyltetrahydrofolate) 0.0002536 ± 3.839e-05 M